Dichlorvos
Magallana gigas, Comparative Toxicogenomics Database, MeSH D004006

Dichlorvos results in decreased activity of protein:
- ACHE (PMID 19449386)
